CNAG_05222 regulon (part 2 of 2)
Cryptococcus neoformans H99, YEASTRACT+

Systematic name: CNAG_05222
Product: transcriptional regulator Nrg1
Targets: 2958 genes: 0 with DNA binding evidence, 2958 with expression evidence, 0 with both
Sign: positive means that the factor raises the gene's expression

CNAG_00162, CNAG_00165, CNAG_00166, CNAG_07314, CNAG_00191, CNAG_00194, CNAG_00195, CNAG_07321, CNAG_07334, CNAG_00238, CNAG_00257, CNAG_00258, CNAG_00260, CNAG_00261, CNAG_00262, CNAG_00265, CNAG_00268, CNAG_00292, CNAG_00299, CNAG_00301, CNAG_00307, CNAG_00311, CNAG_00332, CNAG_00333, CNAG_00336,
CNAG_00337, CNAG_00345, CNAG_00359, CNAG_00372, CNAG_00373, CNAG_00377, CNAG_00388, CNAG_07951, CNAG_00399, CNAG_00407, CNAG_00417, CNAG_00418, CNAG_00419, CNAG_00422, CNAG_00423, CNAG_00429, CNAG_00433, CNAG_00441, CNAG_00442, CNAG_00449, CNAG_00455, CNAG_00457, CNAG_00458, CNAG_00480, CNAG_07364,
CNAG_00506, CNAG_00513, CNAG_00526, CNAG_00527, CNAG_00540, CNAG_00541, CNAG_00542, CNAG_00544, CNAG_00546, CNAG_00547, CNAG_00558, CNAG_00582, CNAG_00586, CNAG_00587, CNAG_00588, CNAG_00594, CNAG_00597, CNAG_00598, CNAG_00600, CNAG_00603, CNAG_00604, CNAG_00608, CNAG_07957, CNAG_00613, CNAG_07373,
CNAG_07374, CNAG_00632, CNAG_00633, CNAG_00635, CNAG_00644, CNAG_00654, CNAG_00655, CNAG_00656, CNAG_00669, CNAG_00674, CNAG_00680, CNAG_00681, CNAG_00682, CNAG_00687, CNAG_00697, CNAG_00699, CNAG_00701, CNAG_00702, CNAG_00706, CNAG_00707, CNAG_00716, CNAG_00720, CNAG_07382, CNAG_00730, CNAG_00734,
CNAG_00735, CNAG_00737, CNAG_00741, CNAG_00742, CNAG_00743, CNAG_00744, CNAG_00746, CNAG_00749, CNAG_00754, CNAG_00764, CNAG_00765, CNAG_00770, CNAG_00771, CNAG_00774, CNAG_00775, CNAG_00779, CNAG_00780, CNAG_00785, CNAG_00791, CNAG_00792, CNAG_00793, CNAG_00794, CNAG_00796, CNAG_00799, CNAG_00806,
CNAG_00812, CNAG_00818, CNAG_00819, CNAG_00821, CNAG_00822, CNAG_00826, CNAG_00837, CNAG_00845, CNAG_06793, CNAG_06778, CNAG_06774, CNAG_06766, CNAG_07962, CNAG_06764, CNAG_06762, CNAG_06761, CNAG_06758, CNAG_06751, CNAG_06748, CNAG_06745, CNAG_06743, CNAG_06741, CNAG_06734, CNAG_06729, CNAG_07464,
CNAG_06708, CNAG_06707, CNAG_06706, CNAG_07466, CNAG_03600, CNAG_07964, CNAG_03602, CNAG_03603, CNAG_03606, CNAG_03613, CNAG_03624, CNAG_03625, CNAG_03627, CNAG_03633, CNAG_03634, CNAG_03636, CNAG_07471, CNAG_03645, CNAG_03654, CNAG_03655, CNAG_03659, CNAG_03675, CNAG_03677, CNAG_07473, CNAG_03701,
CNAG_03706, CNAG_07475, CNAG_03716, CNAG_03723, CNAG_03724, CNAG_03731, CNAG_03748, CNAG_03759, CNAG_03762, CNAG_03763, CNAG_03767, CNAG_03772, CNAG_07965, CNAG_03781, CNAG_03787, CNAG_03789, CNAG_03807, CNAG_03817, CNAG_03820, CNAG_03835, CNAG_03856, CNAG_03857, CNAG_03861, CNAG_03863, CNAG_03866,
CNAG_03876, CNAG_07483, CNAG_03884, CNAG_03894, CNAG_03907, CNAG_03910, CNAG_03911, CNAG_03912, CNAG_03918, CNAG_03923, CNAG_03931, CNAG_03940, CNAG_03944, CNAG_03950, CNAG_03951, CNAG_03954, CNAG_03957, CNAG_03961, CNAG_03962, CNAG_07488, CNAG_03975, CNAG_03986, CNAG_04026, CNAG_04027, CNAG_04035,
CNAG_04037, CNAG_04040, CNAG_04044, CNAG_04049, CNAG_04051, CNAG_04052, CNAG_07491, CNAG_04062, CNAG_07494, CNAG_04079, CNAG_04095, CNAG_03064, CNAG_03023, CNAG_03013, CNAG_03007, CNAG_02948, CNAG_02925, CNAG_02921, CNAG_02910, CNAG_02882, CNAG_02869, CNAG_02860, CNAG_02856, CNAG_07515, CNAG_02850,
CNAG_07519, CNAG_02829, CNAG_02828, CNAG_02822, CNAG_02797, CNAG_02790, CNAG_02777, CNAG_02773, CNAG_02759, CNAG_02750, CNAG_02749, CNAG_02720, CNAG_02705, CNAG_02684, CNAG_02654, CNAG_07552, CNAG_07574, CNAG_02563, CNAG_06916, CNAG_06921, CNAG_04950, CNAG_04962, CNAG_04963, CNAG_07797, CNAG_07798,
CNAG_04969, CNAG_04976, CNAG_04991, CNAG_05003, CNAG_05025, CNAG_05028, CNAG_05038, CNAG_05045, CNAG_07808, CNAG_05075, CNAG_05078, CNAG_05085, CNAG_05101, CNAG_05102, CNAG_05105, CNAG_05111, CNAG_05115, CNAG_07813, CNAG_05137, CNAG_05145, CNAG_05149, CNAG_05154, CNAG_05156, CNAG_05158, CNAG_05159,
CNAG_05161, CNAG_05166, CNAG_05176, CNAG_05177, CNAG_05182, CNAG_05193, CNAG_05228, CNAG_05235, CNAG_05251, CNAG_05252, CNAG_05258, CNAG_05262, CNAG_05263, CNAG_05264, CNAG_05265, CNAG_05270, CNAG_05277, CNAG_05280, CNAG_05315, CNAG_07979, CNAG_06847, CNAG_06845, CNAG_06840, CNAG_06830, CNAG_06822,
CNAG_06813, CNAG_06971, CNAG_07408, CNAG_06980, CNAG_07409, CNAG_07411, CNAG_01455, CNAG_07413, CNAG_01443, CNAG_01442, CNAG_01441, CNAG_01438, CNAG_01435, CNAG_07415, CNAG_01432, CNAG_01430, CNAG_01428, CNAG_01421, CNAG_01405, CNAG_01401, CNAG_01398, CNAG_07419, CNAG_01390, CNAG_01361, CNAG_01359,
CNAG_01354, CNAG_01335, CNAG_01334, CNAG_01332, CNAG_01316, CNAG_07427, CNAG_01310, CNAG_01297, CNAG_01296, CNAG_01293, CNAG_01278, CNAG_01277, CNAG_01276, CNAG_01273, CNAG_01272, CNAG_01270, CNAG_01263, CNAG_06946, CNAG_06948, CNAG_06949, CNAG_01258, CNAG_01255, CNAG_01250, CNAG_01243, CNAG_01239,
CNAG_01238, CNAG_01233, CNAG_01230, CNAG_01223, CNAG_07433, CNAG_01189, CNAG_01188, CNAG_01187, CNAG_01181, CNAG_01179, CNAG_01174, CNAG_01172, CNAG_01170, CNAG_01168, CNAG_01167, CNAG_01165, CNAG_01164, CNAG_01163, CNAG_07439, CNAG_01155, CNAG_01153, CNAG_01150, CNAG_01149, CNAG_01148, CNAG_01146,
CNAG_01144, CNAG_01143, CNAG_01140, CNAG_01126, CNAG_01123, CNAG_01117, CNAG_01115, CNAG_01109, CNAG_01101, CNAG_01098, CNAG_01089, CNAG_01088, CNAG_01071, CNAG_01053, CNAG_01052, CNAG_01049, CNAG_01047, CNAG_01044, CNAG_01018, CNAG_01014, CNAG_01009, CNAG_01005, CNAG_01004, CNAG_01000, CNAG_00992,
CNAG_00990, CNAG_00988, CNAG_00976, CNAG_00930, CNAG_00919, CNAG_00915, CNAG_00914, CNAG_00906, CNAG_00899, CNAG_00897, CNAG_00891, CNAG_00883, CNAG_00879, CNAG_00874, CNAG_02547, CNAG_02546, CNAG_02541, CNAG_02539, CNAG_02520, CNAG_02517, CNAG_02516, CNAG_02491, CNAG_02486, CNAG_02484, CNAG_07625,
CNAG_02478, CNAG_02473, CNAG_07627, CNAG_02455, CNAG_02454, CNAG_02437, CNAG_02432, CNAG_02425, CNAG_02424, CNAG_07631, CNAG_02406, CNAG_02393, CNAG_02386, CNAG_02385, CNAG_02382, CNAG_02378, CNAG_07633, CNAG_02353, CNAG_02336, CNAG_02330, CNAG_07988, CNAG_02328, CNAG_02323, CNAG_02317, CNAG_02299,
CNAG_02291, CNAG_07635, CNAG_07638, CNAG_02270, CNAG_02234, CNAG_02233, CNAG_02225, CNAG_02220, CNAG_02217, CNAG_02209, CNAG_02208, CNAG_02202, CNAG_02196, CNAG_02193, CNAG_02185, CNAG_02175, CNAG_02172, CNAG_02162, CNAG_02159, CNAG_02155, CNAG_02153, CNAG_02152, CNAG_02145, CNAG_02144, CNAG_02143,
CNAG_02138, CNAG_02128, CNAG_02106, CNAG_02101, CNAG_02085, CNAG_07648, CNAG_02071, CNAG_02066, CNAG_02064, CNAG_02060, CNAG_02051, CNAG_02048, CNAG_02044, CNAG_02043, CNAG_07649, CNAG_02030, CNAG_02024, CNAG_06535, CNAG_06541, CNAG_06544, CNAG_06546, CNAG_07657, CNAG_06555, CNAG_06563, CNAG_06567,
CNAG_06568, CNAG_07658, CNAG_06573, CNAG_06578, CNAG_06585, CNAG_06588, CNAG_06599, CNAG_06607, CNAG_06608, CNAG_06611, CNAG_06614, CNAG_06623, CNAG_06626, CNAG_06634, CNAG_06640, CNAG_06642, CNAG_06650, CNAG_06656, CNAG_06659, CNAG_06663, CNAG_06674, CNAG_06694, CNAG_06697, CNAG_05672, CNAG_05674,
CNAG_05683, CNAG_05684, CNAG_05695, CNAG_05697, CNAG_05701, CNAG_05722, CNAG_05749, CNAG_05755, CNAG_05757, CNAG_05759, CNAG_05761, CNAG_05785, CNAG_05789, CNAG_05794, CNAG_07675, CNAG_05799, CNAG_05801, CNAG_05818, CNAG_05825, CNAG_05846, CNAG_07681, CNAG_05888, CNAG_05893, CNAG_05894, CNAG_05895,
CNAG_05896, CNAG_05900, CNAG_05904, CNAG_05905, CNAG_05908, CNAG_05913, CNAG_07682, CNAG_05936, CNAG_07686, CNAG_07690, CNAG_07188, CNAG_07693, CNAG_07694, CNAG_07699, CNAG_05963, CNAG_05970, CNAG_05975, CNAG_05976, CNAG_05978, CNAG_05980, CNAG_03090, CNAG_03098, CNAG_03100, CNAG_03106, CNAG_03117,
CNAG_03119, CNAG_03120, CNAG_03122, CNAG_03127, CNAG_03129, CNAG_03135, CNAG_03143, CNAG_03146, CNAG_03167, CNAG_03171, CNAG_03184, CNAG_03194, CNAG_07717, CNAG_03204, CNAG_03212, CNAG_03221, CNAG_03222, CNAG_03223, CNAG_03237, CNAG_03263, CNAG_03264, CNAG_03289, CNAG_03291, CNAG_03293, CNAG_03295,
CNAG_03301, CNAG_03302, CNAG_03303, CNAG_03308, CNAG_03322, CNAG_03326, CNAG_03328, CNAG_03335, CNAG_03336, CNAG_03339, CNAG_03340, CNAG_03341, CNAG_03346, CNAG_03355, CNAG_03357, CNAG_03359, CNAG_03368, CNAG_03370, CNAG_03385, CNAG_03389, CNAG_03390, CNAG_03397, CNAG_03405, CNAG_03406, CNAG_03413,
CNAG_03418, CNAG_03433, CNAG_03435, CNAG_03438, CNAG_03447, CNAG_03455, CNAG_03457, CNAG_03459, CNAG_07735, CNAG_03481, CNAG_03482, CNAG_03484, CNAG_03485, CNAG_03503, CNAG_03516, CNAG_03524, CNAG_03526, CNAG_03542, CNAG_03552, CNAG_03567, CNAG_03577, CNAG_06967, CNAG_04103, CNAG_04105, CNAG_04128,
CNAG_04136, CNAG_04141, CNAG_04142, CNAG_04147, CNAG_04162, CNAG_04168, CNAG_04169, CNAG_04171, CNAG_04175, CNAG_04176, CNAG_04180, CNAG_04190, CNAG_04210, CNAG_04213, CNAG_04215, CNAG_04222, CNAG_04243, CNAG_04247, CNAG_04261, CNAG_04269, CNAG_04278, CNAG_04283, CNAG_04287, CNAG_04297, CNAG_04298,
CNAG_04307, CNAG_04312, CNAG_04314, CNAG_04320, CNAG_04323, CNAG_04332, CNAG_04334, CNAG_04348, CNAG_04355, CNAG_04356, CNAG_04365, CNAG_04370, CNAG_04372, CNAG_04376, CNAG_04403, CNAG_07769, CNAG_04444, CNAG_04450, CNAG_04452, CNAG_04474, CNAG_04495, CNAG_04496, CNAG_04508, CNAG_04509, CNAG_04513,
CNAG_04514, CNAG_04515, CNAG_04516, CNAG_04517, CNAG_04518, CNAG_04528, CNAG_07778, CNAG_06997, CNAG_04920, CNAG_04919, CNAG_04904, CNAG_04901, CNAG_04891, CNAG_04879, CNAG_04874, CNAG_04873, CNAG_04867, CNAG_04858, CNAG_04857, CNAG_04843, CNAG_04832, CNAG_04828, CNAG_04822, CNAG_04802, CNAG_04801,
CNAG_04798, CNAG_04794, CNAG_04783, CNAG_04773, CNAG_04770, CNAG_04768, CNAG_04756, CNAG_04755, CNAG_04742, CNAG_04735, CNAG_04732, CNAG_04729, CNAG_04725, CNAG_04708, CNAG_07855, CNAG_04694, CNAG_04692, CNAG_07856, CNAG_04682, CNAG_04662, CNAG_04648, CNAG_04642, CNAG_04635, CNAG_04633, CNAG_04631,
CNAG_04628, CNAG_04603, CNAG_04597, CNAG_04596, CNAG_04585, CNAG_04580, CNAG_04576, CNAG_04571, CNAG_04570, CNAG_07864, CNAG_01477, CNAG_01497, CNAG_01498, CNAG_01499, CNAG_01500, CNAG_01501, CNAG_01523, CNAG_01528, CNAG_01536, CNAG_01552, CNAG_01557, CNAG_01562, CNAG_01563, CNAG_01564, CNAG_01573,
CNAG_01574, CNAG_01590, CNAG_01591, CNAG_01603, CNAG_01608, CNAG_01613, CNAG_01616, CNAG_01628, CNAG_01629, CNAG_01639, CNAG_01640, CNAG_01641, CNAG_01656, CNAG_01664, CNAG_01676, CNAG_01679, CNAG_01680, CNAG_01683, CNAG_07597, CNAG_01698, CNAG_07598, CNAG_01701, CNAG_01704, CNAG_01707, CNAG_01709,
CNAG_01710, CNAG_01712, CNAG_01713, CNAG_01714, CNAG_01715, CNAG_01726, CNAG_01729, CNAG_01730, CNAG_01740, CNAG_07599, CNAG_01755, CNAG_01761, CNAG_01768, CNAG_01772, CNAG_07605, CNAG_01779, CNAG_01789, CNAG_01792, CNAG_01797, CNAG_01807, CNAG_01810, CNAG_01812, CNAG_01813, CNAG_01815, CNAG_01819,
CNAG_01820, CNAG_01833, CNAG_01840, CNAG_01850, CNAG_01854, CNAG_01863, CNAG_01877, CNAG_01881, CNAG_01884, CNAG_01885, CNAG_01898, CNAG_01915, CNAG_01916, CNAG_08010, CNAG_08011, CNAG_01936, CNAG_01937, CNAG_01939, CNAG_01947, CNAG_01950, CNAG_01951, CNAG_01959, CNAG_01960, CNAG_01964, CNAG_01971,
CNAG_01975, CNAG_01980, CNAG_01981, CNAG_01983, CNAG_01984, CNAG_01985, CNAG_01988, CNAG_02008, CNAG_02010, CNAG_02011, CNAG_06004, CNAG_06007, CNAG_06020, CNAG_06032, CNAG_06033, CNAG_06051, CNAG_06059, CNAG_06060, CNAG_06061, CNAG_06079, CNAG_06081, CNAG_06087, CNAG_06092, CNAG_06097, CNAG_06101,
CNAG_06112, CNAG_06114, CNAG_06126, CNAG_06127, CNAG_06130, CNAG_06141, CNAG_06142, CNAG_06144, CNAG_06145, CNAG_06157, CNAG_06160, CNAG_06182, CNAG_06205, CNAG_06206, CNAG_06208, CNAG_06227, CNAG_06228, CNAG_06231, CNAG_06240, CNAG_06246, CNAG_06249, CNAG_06252, CNAG_07917, CNAG_06267, CNAG_06277,
CNAG_06278, CNAG_06280, CNAG_06300, CNAG_07933, CNAG_06312, CNAG_06320, CNAG_06324, CNAG_06325, CNAG_06333, CNAG_06340, CNAG_06341, CNAG_06346, CNAG_06347, CNAG_06348, CNAG_06350, CNAG_06352, CNAG_06353, CNAG_06362, CNAG_06363, CNAG_06367, CNAG_06378, CNAG_06379, CNAG_06408, CNAG_06424, CNAG_07937,
CNAG_07938, CNAG_06434, CNAG_06443, CNAG_06447, CNAG_07942, CNAG_06468, CNAG_06469, CNAG_06472, CNAG_06501, CNAG_06507, CNAG_06508, CNAG_06517, CNAG_05374, CNAG_05375, CNAG_05459, CNAG_05468, CNAG_07878, CNAG_07879, CNAG_05487, CNAG_05508, CNAG_05509, CNAG_05515, CNAG_05521, CNAG_05524, CNAG_05527,
CNAG_05537, CNAG_05541, CNAG_05551, CNAG_05552, CNAG_05558, CNAG_05571, CNAG_05578, CNAG_05581, CNAG_05586, CNAG_05590, CNAG_05591, CNAG_05592, CNAG_05595, CNAG_05602, CNAG_05609, CNAG_05627, CNAG_05637, CNAG_05646, CNAG_05651, CNAG_05657, CNAG_05660, CNAG_05661, CNAG_05662, CNAG_05667, CNAG_09001,
CNAG_09005, CNAG_09006, CNAG_09011

RNA-seq analysis - WT vs TF Deletion (indirect evidence; PMID 22174677). Strain KN99. Condition: Capsule: Cells cultured overnight in YPD liquid medium (1% yeast extract, 2% peptone, 2% glucose) at 30°C with shaking (230 rpm). Then shifted to capsule-inducing condition — DMEM, 37°C, 5% CO2 for 90 min. Genes negatively regulated (1156):
CNAG_00013, CNAG_00016, CNAG_00018, CNAG_00036, CNAG_00038, CNAG_00040, CNAG_07308, CNAG_00043, CNAG_00044, CNAG_00045, CNAG_00047, CNAG_00052, CNAG_00055, CNAG_00056, CNAG_00061, CNAG_00073, CNAG_00075, CNAG_00087, CNAG_00091, CNAG_00093, CNAG_00096, CNAG_00098, CNAG_00100, CNAG_07309, CNAG_00111,
CNAG_00122, CNAG_00123, CNAG_00130, CNAG_00134, CNAG_00136, CNAG_00139, CNAG_00146, CNAG_00171, CNAG_00174, CNAG_00175, CNAG_00180, CNAG_00181, CNAG_00185, CNAG_00186, CNAG_00187, CNAG_00189, CNAG_00190, CNAG_07316, CNAG_07317, CNAG_07319, CNAG_07323, CNAG_07027, CNAG_07338, CNAG_07339, CNAG_00246,
CNAG_00253, CNAG_00254, CNAG_00263, CNAG_00285, CNAG_00287, CNAG_07347, CNAG_00305, CNAG_00306, CNAG_00312, CNAG_00315, CNAG_00322, CNAG_07352, CNAG_07353, CNAG_07354, CNAG_00342, CNAG_00352, CNAG_00367, CNAG_00369, CNAG_00374, CNAG_00393, CNAG_00400, CNAG_00404, CNAG_00408, CNAG_00409, CNAG_00410,
CNAG_00421, CNAG_00424, CNAG_00436, CNAG_00445, CNAG_00453, CNAG_07360, CNAG_00469, CNAG_00470, CNAG_00474, CNAG_07363, CNAG_00482, CNAG_00485, CNAG_00490, CNAG_00496, CNAG_00497, CNAG_00498, CNAG_00508, CNAG_00510, CNAG_00515, CNAG_00516, CNAG_07365, CNAG_00519, CNAG_00521, CNAG_00524, CNAG_00537,
CNAG_00539, CNAG_00554, CNAG_00563, CNAG_00564, CNAG_00566, CNAG_00568, CNAG_00575, CNAG_00589, CNAG_00595, CNAG_00605, CNAG_00638, CNAG_00648, CNAG_00651, CNAG_00652, CNAG_00658, CNAG_00667, CNAG_00668, CNAG_00673, CNAG_00676, CNAG_00679, CNAG_00689, CNAG_00691, CNAG_00717, CNAG_00732, CNAG_00745,
CNAG_00768, CNAG_00769, CNAG_00772, CNAG_00797, CNAG_00800, CNAG_00802, CNAG_00805, CNAG_00807, CNAG_00814, CNAG_00824, CNAG_00832, CNAG_00834, CNAG_00851, CNAG_00854, CNAG_06800, CNAG_06796, CNAG_06791, CNAG_06781, CNAG_06772, CNAG_06771, CNAG_06747, CNAG_06738, CNAG_06722, CNAG_07466, CNAG_03598,
CNAG_03600, CNAG_03608, CNAG_03609, CNAG_03628, CNAG_03631, CNAG_03638, CNAG_03639, CNAG_03661, CNAG_03662, CNAG_03666, CNAG_03667, CNAG_03668, CNAG_03674, CNAG_03681, CNAG_03685, CNAG_03689, CNAG_03692, CNAG_03719, CNAG_03722, CNAG_03728, CNAG_07476, CNAG_03738, CNAG_03743, CNAG_03746, CNAG_07478,
CNAG_03760, CNAG_03765, CNAG_03771, CNAG_07481, CNAG_03786, CNAG_03791, CNAG_03792, CNAG_03794, CNAG_03796, CNAG_03808, CNAG_03816, CNAG_03828, CNAG_03837, CNAG_03838, CNAG_03840, CNAG_03843, CNAG_03847, CNAG_03848, CNAG_03854, CNAG_03864, CNAG_03873, CNAG_03874, CNAG_03875, CNAG_03877, CNAG_03881,
CNAG_03882, CNAG_03891, CNAG_03892, CNAG_03900, CNAG_03909, CNAG_03913, CNAG_03920, CNAG_03925, CNAG_03936, CNAG_03937, CNAG_03938, CNAG_03944, CNAG_03945, CNAG_03946, CNAG_03948, CNAG_03959, CNAG_03967, CNAG_03974, CNAG_03976, CNAG_03978, CNAG_03983, CNAG_03991, CNAG_04009, CNAG_04014, CNAG_04017,
CNAG_07489, CNAG_04023, CNAG_04032, CNAG_04033, CNAG_04039, CNAG_04043, CNAG_04056, CNAG_07492, CNAG_07493, CNAG_04064, CNAG_04085, CNAG_04090, CNAG_06983, CNAG_07498, CNAG_06962, CNAG_03083, CNAG_03082, CNAG_03072, CNAG_03070, CNAG_03069, CNAG_03067, CNAG_03060, CNAG_03059, CNAG_03053, CNAG_03051,
CNAG_03050, CNAG_03048, CNAG_03046, CNAG_03041, CNAG_03040, CNAG_03039, CNAG_03038, CNAG_03032, CNAG_03026, CNAG_03025, CNAG_03022, CNAG_03020, CNAG_03019, CNAG_03017, CNAG_03011, CNAG_03010, CNAG_03004, CNAG_03002, CNAG_02998, CNAG_02996, CNAG_02995, CNAG_02994, CNAG_02993, CNAG_02990, CNAG_02989,
CNAG_02986, CNAG_02985, CNAG_02981, CNAG_02979, CNAG_02978, CNAG_02976, CNAG_02975, CNAG_02974, CNAG_02969, CNAG_02968, CNAG_02967, CNAG_02958, CNAG_07510, CNAG_02956, CNAG_02955, CNAG_02953, CNAG_07512, CNAG_02943, CNAG_02942, CNAG_02941, CNAG_02939, CNAG_02937, CNAG_02933, CNAG_02932, CNAG_02926,
CNAG_02924, CNAG_02918, CNAG_02913, CNAG_02912, CNAG_02906, CNAG_02905, CNAG_02903, CNAG_02899, CNAG_02898, CNAG_02896, CNAG_02895, CNAG_02892, CNAG_02886, CNAG_02883, CNAG_02879, CNAG_02877, CNAG_02874, CNAG_02873, CNAG_02871, CNAG_02866, CNAG_02864, CNAG_02861, CNAG_02859, CNAG_02852, CNAG_02848,
CNAG_02846, CNAG_02843, CNAG_02841, CNAG_07517, CNAG_02834, CNAG_02833, CNAG_02830, CNAG_07521, CNAG_02819, CNAG_02818, CNAG_02815, CNAG_02810, CNAG_07522, CNAG_02801, CNAG_02800, CNAG_02795, CNAG_02794, CNAG_02793, CNAG_02791, CNAG_02788, CNAG_02787, CNAG_02786, CNAG_02770, CNAG_02768, CNAG_02767,
CNAG_02764, CNAG_02753, CNAG_02751, CNAG_02741, CNAG_02736, CNAG_02730, CNAG_02728, CNAG_02727, CNAG_02726, CNAG_02725, CNAG_02722, CNAG_02718, CNAG_02717, CNAG_02716, CNAG_02715, CNAG_02704, CNAG_02701, CNAG_02700, CNAG_02698, CNAG_02697, CNAG_02696, CNAG_02695, CNAG_02691, CNAG_02690, CNAG_02689,
CNAG_02682, CNAG_02680, CNAG_02678, CNAG_02676, CNAG_02674, CNAG_02673, CNAG_02667, CNAG_02665, CNAG_02663, CNAG_02662, CNAG_02658, CNAG_02655, CNAG_07530, CNAG_07538, CNAG_07541, CNAG_07550, CNAG_07551, CNAG_07555, CNAG_07556, CNAG_07557, CNAG_07558, CNAG_07559, CNAG_07560, CNAG_07563, CNAG_07570,
CNAG_07571, CNAG_07573, CNAG_02606, CNAG_02605, CNAG_02594, CNAG_02593, CNAG_02592, CNAG_02591, CNAG_02590, CNAG_02587, CNAG_02585, CNAG_02584, CNAG_02577, CNAG_02576, CNAG_02575, CNAG_02569, CNAG_02568, CNAG_02567, CNAG_02562, CNAG_07971, CNAG_07972, CNAG_06879, CNAG_06880, CNAG_06881, CNAG_06884,
CNAG_07580, CNAG_06888, CNAG_06892, CNAG_06899, CNAG_06901, CNAG_06903, CNAG_06905, CNAG_06913, CNAG_06918, CNAG_06919, CNAG_06920, CNAG_06925, CNAG_04938, CNAG_04954, CNAG_04955, CNAG_04958, CNAG_04959, CNAG_04970, CNAG_07800, CNAG_04974, CNAG_04981, CNAG_04987, CNAG_04989, CNAG_04994, CNAG_05005,
CNAG_05008, CNAG_05035, CNAG_05060, CNAG_05077, CNAG_05082, CNAG_07810, CNAG_05095, CNAG_05096, CNAG_05097, CNAG_05104, CNAG_05107, CNAG_05109, CNAG_05119, CNAG_05125, CNAG_05132, CNAG_05135, CNAG_05142, CNAG_05146, CNAG_05155, CNAG_05167, CNAG_05169, CNAG_05170, CNAG_05171, CNAG_05173, CNAG_05178,
CNAG_05179, CNAG_05181, CNAG_05198, CNAG_05199, CNAG_05215, CNAG_05219, CNAG_05226, CNAG_05233, CNAG_07822, CNAG_05250, CNAG_05253, CNAG_05286, CNAG_05292, CNAG_05296, CNAG_05299, CNAG_05300, CNAG_05303, CNAG_05309, CNAG_05310, CNAG_05314, CNAG_06871, CNAG_06868, CNAG_06849, CNAG_06846, CNAG_07403,
CNAG_06835, CNAG_01448, CNAG_01424, CNAG_01422, CNAG_01419, CNAG_01418, CNAG_01417, CNAG_01412, CNAG_01399, CNAG_01387, CNAG_01386, CNAG_01385, CNAG_01382, CNAG_01376, CNAG_01375, CNAG_01369, CNAG_01360, CNAG_01357, CNAG_01355, CNAG_01350, CNAG_01347, CNAG_01344, CNAG_01341, CNAG_01338, CNAG_01337,
CNAG_01331, CNAG_01322, CNAG_01295, CNAG_01265, CNAG_01262, CNAG_01261, CNAG_01252, CNAG_01242, CNAG_01241, CNAG_01234, CNAG_01222, CNAG_01216, CNAG_01212, CNAG_01204, CNAG_01199, CNAG_01190, CNAG_01185, CNAG_01184, CNAG_01180, CNAG_01178, CNAG_01169, CNAG_01151, CNAG_01137, CNAG_01129, CNAG_01112,
CNAG_01102, CNAG_01095, CNAG_01087, CNAG_01086, CNAG_01085, CNAG_01083, CNAG_01059, CNAG_01031, CNAG_01028, CNAG_01022, CNAG_01010, CNAG_01007, CNAG_01006, CNAG_00995, CNAG_00981, CNAG_00977, CNAG_00967, CNAG_07445, CNAG_07446, CNAG_00961, CNAG_00938, CNAG_00935, CNAG_00932, CNAG_00921, CNAG_00920,
CNAG_00917, CNAG_00902, CNAG_00892, CNAG_07983, CNAG_00875, CNAG_00866, CNAG_02556, CNAG_02550, CNAG_02549, CNAG_02548, CNAG_02543, CNAG_02542, CNAG_02530, CNAG_02528, CNAG_02526, CNAG_02519, CNAG_02515, CNAG_02505, CNAG_02503, CNAG_02501, CNAG_02500, CNAG_02487, CNAG_02475, CNAG_02460, CNAG_02458,
CNAG_07629, CNAG_02447, CNAG_02444, CNAG_02440, CNAG_02439, CNAG_02423, CNAG_02415, CNAG_02409, CNAG_02401, CNAG_02398, CNAG_02395, CNAG_02362, CNAG_02360, CNAG_02354, CNAG_02349, CNAG_07987, CNAG_02348, CNAG_02325, CNAG_02315, CNAG_02313, CNAG_02312, CNAG_02297, CNAG_02295, CNAG_02289, CNAG_02288,
CNAG_02284, CNAG_02283, CNAG_02282, CNAG_07639, CNAG_07164, CNAG_02264, CNAG_02263, CNAG_02240, CNAG_02239, CNAG_02238, CNAG_02230, CNAG_02229, CNAG_02227, CNAG_02222, CNAG_02214, CNAG_02213, CNAG_02211, CNAG_02210, CNAG_02205, CNAG_02191, CNAG_02189, CNAG_02182, CNAG_02173, CNAG_02170, CNAG_02167,
CNAG_02165, CNAG_02156, CNAG_02147, CNAG_02139, CNAG_02135, CNAG_02132, CNAG_02131, CNAG_02129, CNAG_02121, CNAG_02118, CNAG_02117, CNAG_02116, CNAG_02108, CNAG_02107, CNAG_02104, CNAG_02100, CNAG_02099, CNAG_02097, CNAG_02096, CNAG_02089, CNAG_02087, CNAG_02078, CNAG_02072, CNAG_02070, CNAG_02069,
CNAG_02057, CNAG_02056, CNAG_02047, CNAG_02046, CNAG_02041, CNAG_02038, CNAG_02029, CNAG_02028, CNAG_06533, CNAG_06551, CNAG_06554, CNAG_06559, CNAG_06560, CNAG_06565, CNAG_07660, CNAG_06576, CNAG_06577, CNAG_06589, CNAG_06590, CNAG_06594, CNAG_06595, CNAG_06616, CNAG_06628, CNAG_06644, CNAG_06664,
CNAG_06668, CNAG_06669, CNAG_06670, CNAG_06672, CNAG_06673, CNAG_06680, CNAG_07177, CNAG_06690, CNAG_06691, CNAG_06698, CNAG_05671, CNAG_05689, CNAG_05707, CNAG_05714, CNAG_07670, CNAG_05715, CNAG_05730, CNAG_05732, CNAG_05733, CNAG_05734, CNAG_05740, CNAG_05741, CNAG_05745, CNAG_05750, CNAG_05753,
CNAG_05768, CNAG_05793, CNAG_05798, CNAG_05807, CNAG_05808, CNAG_05826, CNAG_05834, CNAG_05847, CNAG_07677, CNAG_05852, CNAG_05855, CNAG_05862, CNAG_05864, CNAG_05871, CNAG_05872, CNAG_05878, CNAG_05886, CNAG_05891, CNAG_05909, CNAG_05914, CNAG_05915, CNAG_05918, CNAG_05921, CNAG_05937, CNAG_05940,
CNAG_07683, CNAG_07688, CNAG_07689, CNAG_07695, CNAG_07700, CNAG_03086, CNAG_07708, CNAG_03109, CNAG_07713, CNAG_03142, CNAG_03151, CNAG_03156, CNAG_03162, CNAG_03182, CNAG_07718, CNAG_03213, CNAG_03216, CNAG_03220, CNAG_03225, CNAG_03228, CNAG_03229, CNAG_03232, CNAG_03234, CNAG_03242, CNAG_03267,
CNAG_03268, CNAG_03314, CNAG_03320, CNAG_03333, CNAG_03347, CNAG_03348, CNAG_03365, CNAG_03372, CNAG_03391, CNAG_03394, CNAG_03395, CNAG_03402, CNAG_03408, CNAG_03410, CNAG_03445, CNAG_03446, CNAG_03449, CNAG_03452, CNAG_03463, CNAG_03477, CNAG_03494, CNAG_03495, CNAG_03507, CNAG_03509, CNAG_03517,
CNAG_03523, CNAG_07995, CNAG_07744, CNAG_07745, CNAG_03543, CNAG_03553, CNAG_03555, CNAG_03556, CNAG_03557, CNAG_03558, CNAG_03563, CNAG_03564, CNAG_03565, CNAG_03566, CNAG_03572, CNAG_07996, CNAG_04106, CNAG_04107, CNAG_04108, CNAG_04111, CNAG_04112, CNAG_04114, CNAG_04139, CNAG_04163, CNAG_04172,
CNAG_04173, CNAG_04185, CNAG_04186, CNAG_04195, CNAG_04202, CNAG_04206, CNAG_04208, CNAG_04211, CNAG_04217, CNAG_04228, CNAG_04248, CNAG_07763, CNAG_04256, CNAG_04264, CNAG_04265, CNAG_04268, CNAG_04270, CNAG_04275, CNAG_04284, CNAG_04288, CNAG_04293, CNAG_04308, CNAG_04309, CNAG_04310, CNAG_04315,
CNAG_04316, CNAG_04321, CNAG_04322, CNAG_04339, CNAG_04345, CNAG_04351, CNAG_04353, CNAG_04359, CNAG_04361, CNAG_04369, CNAG_04371, CNAG_04383, CNAG_04386, CNAG_04387, CNAG_07765, CNAG_07766, CNAG_04397, CNAG_04405, CNAG_04406, CNAG_04409, CNAG_04415, CNAG_04416, CNAG_04432, CNAG_04433, CNAG_04436,
CNAG_04438, CNAG_04441, CNAG_04443, CNAG_04447, CNAG_04455, CNAG_04459, CNAG_04462, CNAG_04484, CNAG_04486, CNAG_07775, CNAG_04498, CNAG_04502, CNAG_04503, CNAG_04523, CNAG_04530, CNAG_04531, CNAG_04537, CNAG_04541, CNAG_07780, CNAG_04922, CNAG_07838, CNAG_04903, CNAG_04892, CNAG_04889, CNAG_04888,
CNAG_04886, CNAG_04880, CNAG_04877, CNAG_04876, CNAG_04869, CNAG_04861, CNAG_04849, CNAG_04848, CNAG_04833, CNAG_04830, CNAG_04816, CNAG_07845, CNAG_04809, CNAG_04807, CNAG_04805, CNAG_04804, CNAG_04803, CNAG_04789, CNAG_04786, CNAG_07851, CNAG_04771, CNAG_04765, CNAG_04760, CNAG_04757, CNAG_04751,
CNAG_04748, CNAG_04747, CNAG_04746, CNAG_04737, CNAG_04727, CNAG_04696, CNAG_04689, CNAG_04688, CNAG_04687, CNAG_04681, CNAG_04668, CNAG_04666, CNAG_04659, CNAG_04658, CNAG_04656, CNAG_04650, CNAG_04640, CNAG_04637, CNAG_04630, CNAG_04625, CNAG_04621, CNAG_04611, CNAG_04609, CNAG_04587, CNAG_07861,
CNAG_07862, CNAG_04565, CNAG_01469, CNAG_01471, CNAG_01478, CNAG_01479, CNAG_01481, CNAG_01493, CNAG_07591, CNAG_01521, CNAG_01524, CNAG_01526, CNAG_01529, CNAG_01543, CNAG_01556, CNAG_01558, CNAG_01561, CNAG_01565, CNAG_01584, CNAG_01585, CNAG_01604, CNAG_01605, CNAG_01615, CNAG_07594, CNAG_01630,
CNAG_01632, CNAG_01635, CNAG_01648, CNAG_01653, CNAG_01670, CNAG_01671, CNAG_01690, CNAG_01691, CNAG_01720, CNAG_01727, CNAG_01732, CNAG_01735, CNAG_01737, CNAG_01744, CNAG_01745, CNAG_01750, CNAG_01751, CNAG_01753, CNAG_01795, CNAG_01803, CNAG_01821, CNAG_01823, CNAG_01826, CNAG_07607, CNAG_01834,
CNAG_01839, CNAG_01846, CNAG_01847, CNAG_01867, CNAG_01878, CNAG_01879, CNAG_01889, CNAG_01890, CNAG_01892, CNAG_01893, CNAG_01912, CNAG_01913, CNAG_01914, CNAG_01924, CNAG_01942, CNAG_01945, CNAG_01961, CNAG_01962, CNAG_01970, CNAG_01986, CNAG_02000, CNAG_02004, CNAG_02005, CNAG_02006, CNAG_02007,
CNAG_02009, CNAG_07618, CNAG_07619, CNAG_05990, CNAG_05993, CNAG_06016, CNAG_06021, CNAG_06028, CNAG_06030, CNAG_06048, CNAG_06064, CNAG_06065, CNAG_06067, CNAG_06075, CNAG_06080, CNAG_06098, CNAG_06103, CNAG_06106, CNAG_06107, CNAG_06108, CNAG_06109, CNAG_06113, CNAG_06121, CNAG_06136, CNAG_06150,
CNAG_06152, CNAG_06154, CNAG_06155, CNAG_06156, CNAG_06169, CNAG_06170, CNAG_06175, CNAG_06192, CNAG_06196, CNAG_06201, CNAG_06204, CNAG_06214, CNAG_06215, CNAG_06229, CNAG_06238, CNAG_06244, CNAG_06289, CNAG_06290, CNAG_06291, CNAG_06297, CNAG_06298, CNAG_06309, CNAG_06310, CNAG_06332, CNAG_06334,
CNAG_06349, CNAG_06355, CNAG_06371, CNAG_06372, CNAG_06374, CNAG_06376, CNAG_06388, CNAG_06396, CNAG_06399, CNAG_06401, CNAG_06409, CNAG_06423, CNAG_06427, CNAG_06428, CNAG_06431, CNAG_06433, CNAG_07939, CNAG_06452, CNAG_06475, CNAG_06482, CNAG_06493, CNAG_06494, CNAG_06497, CNAG_06515, CNAG_05336,
CNAG_05337, CNAG_05338, CNAG_08020, CNAG_05339, CNAG_05340, CNAG_05341, CNAG_05342, CNAG_07032, CNAG_05364, CNAG_05380, CNAG_05383, CNAG_05384, CNAG_05386, CNAG_05388, CNAG_05390, CNAG_05392, CNAG_05395, CNAG_05396, CNAG_05397, CNAG_05398, CNAG_05405, CNAG_05410, CNAG_08023, CNAG_05419, CNAG_05421,
CNAG_05422, CNAG_05424, CNAG_05431, CNAG_05435, CNAG_05449, CNAG_05450, CNAG_05457, CNAG_05461, CNAG_05462, CNAG_05463, CNAG_05464, CNAG_05469, CNAG_05482, CNAG_05505, CNAG_05533, CNAG_05548, CNAG_05555, CNAG_05575, CNAG_05598, CNAG_05599, CNAG_05607, CNAG_05620, CNAG_05632, CNAG_05635, CNAG_05638,
CNAG_05644, CNAG_05645, CNAG_05649, CNAG_05653, CNAG_05654, CNAG_05665
